Reaction: S-Adenosyl-L-methionine + 3,4-Dihydroxymandelate <-> S-Adenosyl-L-homocysteine + 3-Methoxy-4-hydroxymandelate (SABIO-RK)
Pathways: Metabolic pathways; Tyrosine metabolism
KEGG Reaction: R04887